Relations of Homo sapiens NUDT2 in Comparative Toxicogenomics Database, through Pathway Commons
This database curates links between chemicals and genes. Its gene-to-gene pairs are inferred by rule, often only because both genes are linked to the same chemical, so the cited papers may not show a direct effect.

NUDT2 is affected by 17beta-estradiol [PMID 20533549, 23019147]; CGP 52608 [PMID 28238834]; aristolochic acid A [PMID 33212167]; bisphenol A [PMID 22576693]; cadmium dichloride [PMID 24527689]; copper(II) sulfate [PMID 19549813]; cyclosporin A [PMID 25562108]; dicrotophos [PMID 28302478]; hydrogen peroxide [PMID 20044591]; isobutanol [PMID 29432896]; ozone [PMID 35430440]; valproic acid [PMID 29154799].
NUDT2 is in a complex with RORA.